Organism: Neisseria meningitidis serogroup A / serotype 4A (strain DSM 15465 / Z2491)

Member: Glycerol-3-phosphate dehydrogenase [NAD(P)+], gene gpsA (NMA0375), UniProt Q9JWH0, EC 1.1.1.94
  dihydroxyacetone phosphate + NADH + H(+) => sn-glycerol 3-phosphate + NAD(+) [RHEA:11092]
  dihydroxyacetone phosphate + NADPH + H(+) => sn-glycerol 3-phosphate + NADP(+) [RHEA:11096]
  Location: Cytoplasm
  Function: Catalyzes the reduction of the glycolytic intermediate dihydroxyacetone phosphate (DHAP) to sn-glycerol 3-phosphate (G3P), the key precursor for phospholipid synthesis.
  Evidence for the pathway: by sequence model

Pathway: glycerophospholipid metabolism (membrane lipid metabolism) in Neisseria meningitidis serogroup A / serotype 4A (strain DSM 15465 / Z2491).
